A KEGG ortholog group

## Functional classification
  KEGG Orthology (KO) > Not Included in Pathway or Brite > Unclassified: genetic information processing > Viral proteins

The ortholog described above: Herelleviridae exonuclease
KEGG ortholog K27443
